Pathway: tetrahydrofolate interconversion
Organism: Prochlorococcus marinus (strain MIT 9515)

Class: One-carbon metabolism

Member: Bifunctional protein FolD, gene folD (P9515_11591), UniProt A2BX55, EC 1.5.1.5, 3.5.4.9
  (6R)-5,10-methylene-5,6,7,8-tetrahydrofolate + NADP(+) = (6R)-5,10-methenyltetrahydrofolate + NADPH [RHEA:22812]
  (6R)-5,10-methenyltetrahydrofolate + H2O = (6R)-10-formyltetrahydrofolate + H(+) [RHEA:23700]
  Function: Catalyzes the oxidation of 5,10-methylenetetrahydrofolate to 5,10-methenyltetrahydrofolate and then the hydrolysis of 5,10-methenyltetrahydrofolate to 10-formyltetrahydrofolate.
  Evidence for the pathway: by sequence model
Member: Serine hydroxymethyltransferase, gene glyA (P9515_02911), UniProt A2BUN9, EC 2.1.2.1
  (6R)-5,10-methylene-5,6,7,8-tetrahydrofolate + glycine + H2O = (6S)-5,6,7,8-tetrahydrofolate + L-serine [RHEA:15481]
  Cofactors: pyridoxal 5'-phosphate
  Location: Cytoplasm
  Evidence for the pathway: by sequence model
